MNXR134603: magnesium-protoporphyrin-IX 13-monomethyl ester,NADPH:oxygen oxidoreductase (hydroxylating)

Reaction: NADP(+) (MNXM5) + 13(1)-Oxo-Mg-protoporphyrin IX 13-monomethyl ester (MNXM90592) + 2 H2O (WATER) = O2 (MNXM735438) + NADPH (MNXM738702) + 13(1)-Hydroxy-Mg-protoporphyrin IX 13-monomethyl ester (MNXM90591)
Mass and charge balanced.
Compounds:
- NADP(+) (MNXM5; chebi:58349), C21H25N7O17P3, charge -3, SMILES NC(=O)C1=CC=C[N+]([C@@H]2O[C@H](COP(=O)([O-])OP(=O)([O-])OC[C@H]3O[C@@H](N4C=NC5=C4N=CN=C5N)[C@H](OP(=O)([O-])[O-])[C@@H]3O)[C@@H](O)[C@H]2O)=C1
- 13(1)-Oxo-Mg-protoporphyrin IX 13-monomethyl ester (MNXM90592; seedM:cpd08630), C35H30MgN4O5, charge -2, SMILES C=CC1=C(C)C2=N/C1=C\C1=C(C)C(C([O-])=CC(=O)OC)=C3/C=C4\N=C(/C=C5/C(C)=C(C=C)/C(=C/2)N5[Mg]N13)C(C)=C4CCC(=O)[O-]
- H2O (WATER; mnx:WATER), H2O, charge 0, SMILES [H]O[H]
- O2 (MNXM735438; chebi:15379), O2, charge 0, SMILES O=O
- NADPH (MNXM738702; chebi:57783), C21H26N7O17P3, charge -4, SMILES NC(=O)C1=CN([C@@H]2O[C@H](COP(=O)([O-])OP(=O)([O-])OC[C@H]3O[C@@H](N4C=NC5=C4N=CN=C5N)[C@H](OP(=O)([O-])[O-])[C@@H]3O)[C@@H](O)[C@H]2O)C=CC1
- 13(1)-Hydroxy-Mg-protoporphyrin IX 13-monomethyl ester (MNXM90591; seedM:cpd08629), C35H33MgN4O5, charge -1, SMILES C=CC1=C(C)C2=N/C1=C\C1=C(C)C(C(O)CC(=O)OC)=C3/C=C4\N=C(/C=C5/C(C)=C(C=C)/C(=C/2)N5[Mg]N13)C(C)=C4CCC(=O)[O-]
EC numbers: 1.14.13.81 (magnesium-protoporphyrin IX monomethyl ester (oxidative) cyclase)

The same reaction in each source database:
- ModelSEED rxn04153 (magnesium-protoporphyrin-IX 13-monomethyl ester,NADPH:oxygen oxidoreductase (hydroxylating); 131-hydroxy-magnesium-protoporphyrin IX 13-monomethyl ester dehydrogenase; Mg-protoporphyrin IX monomethyl ester (oxidative) cyclase; R06266; magnesium-protoporphyrin-IX 13-monomethyl ester,NADPH:oxygen): NADPH + O2 + 13(1)-Hydroxy-Mg-protoporphyrin IX 13-monomethyl ester = 2 H2O + NADP + 13(1)-Oxo-Mg-protoporphyrin IX 13-monomethyl ester
- ModelSEED rxn24063 (131-hydroxy-magnesium-protoporphyrin IX 13-monomethyl ester dehydrogenase; Mg-protoporphyrin IX monomethyl ester (oxidative) cyclase; RXN-5283.d; magnesium-protoporphyrin-IX 13-monomethyl ester,NADPH:oxygen; magnesium-protoporphyrin-IX 13-monomethyl ester,NADPH:oxygen oxidoreductase (hydroxylating)): NADPH + O2 + 13(1)-Hydroxy-Mg-protoporphyrin IX 13-monomethyl ester = 2 H2O + NADP + 13(1)-Oxo-Mg-protoporphyrin IX 13-monomethyl ester
